Transport, Outer Membrane Porin in an organism that the file does not name
Subsystem of OptFlux repository model iBif452, a genome-scale metabolic model of an organism that the file does not name. It holds 1 reaction and 1 gene.

1. Glyceraldehyde transport via diffusion (extracellular to periplasm)
   D-Glyceraldehyde_C3H6O3 [boundary] <-> D-Glyceraldehyde_C3H6O3 [extraorganism]
   Genes: BIFADO_01726